Aryl hydrocarbon receptor（AhR）activation leads to Up Regulation, CYP1A1
Key event relationship 3815, AOP-Wiki
Upstream event: Aryl hydrocarbon receptor（AhR）activation
Downstream event: Up Regulation, CYP1A1

Part of:
- Binding and activation of AhR/PPARγ lead to lipid metabolism disorders (AOP 646)